A compound

[Properties]
  Formula: C18H28O3S
  Exact mass: 324.1759
  Mol weight: 324.48

[Classification]
  Pesticides > Obsolete pesticides > Others > Synergists

Name of this compound: Piperonyl sulfoxide
KEGG compound C19147

[Cross-references]
  CAS: 120-62-7
  PubChem: 124489819
  KNApSAcK: C00049313
